Mechanistic Overview of Ambrisentan-Mediated Cardioprotection Against Cisplatin-Induced Toxicity in H9c2 Cardiomyoblasts
Ambrisentan attenuates cisplatin-related mitochondrial dysfunction in the heart via regulation of p53 and NF-κB signaling. Hnin Ei Ei Khine, et al. Sci Rep. 2026;16(NA). PMC13168273, F8

Mechanistic Overview of Ambrisentan-Mediated Cardioprotection Against Cisplatin-Induced Toxicity in H9c2 Cardiomyoblasts. In cisplatin-induced cardiotoxicity, pre-treatment with ambrisentan inhibits the binding of ET-1 to the ETA receptor, thereby activating downstream pro-survival Akt and Erk signaling. Consequently, this cascade attenuates the activity of p53 and NF-κB, thereby ameliorating mitochondrial dysfunction through the promotion of mitochondrial fusion (OPA1, MFN1), stimulation of biogenesis (NRF1, PGC1α), and enhancement of ATP synthesis (ATP5A), while simultaneously suppressing mitochondrial fission (DNM1, FIS1) and reducing ROS generation. Restoration of mitochondrial homeostasis is further supported by increased mitochondrial tubularity, as well as improved OCR and ECAR. In addition, ambrisentan upregulates anti-apoptotic marker Bcl-2 as well as downregulates pro-apoptotic (BAX, caspase-3/7) and inflammatory markers (TNFα, IL-6), thereby preserving cell viability compromised by cisplatin. Solid lines denote confirmed interactions, while dashed lines indicate hypothetical interactions. Red arrows illustrate cisplatin-induced cardiotoxic pathways, whereas green arrows depict ambrisentan-mediated cardioprotective signaling

Possible Homo sapiens genes, matched automatically to the figure's text: BAX, TNF, IL6
